Cux1 (cut-like homeobox 1)
Mus musculus, TRRUST v2

Content: regulatory links found by sentence-based text mining and checked by hand

Activated targets (2):
- Ccna2 (cyclin A2): PMID 19264965
- H4c14 (H4 clustered histone 14): PMID 12891711

Repressed targets (7):
- Cdkn1b (cyclin dependent kinase inhibitor 1B): PMID 19332113
- Fam89b (family with sequence similarity 89, member B): PMID 17015474
- Ncam1 (neural cell adhesion molecule 1): PMID 7910552
- Sis (sucrase isomaltase): PMID 12101240
- Runx2 (runt related transcription factor 2): PMID 17060321
- Dctn6 (dynactin 6): PMID 11969263
- Cdkn1a (cyclin dependent kinase inhibitor 1A): PMID 11584018, 12438259

Targets, direction not stated (4):
- Atp6v1e2 (ATPase, H+ transporting, lysosomal V1 subunit E2): PMID 10799595
- Mar1 (matrix associated region 1): PMID 9218488
- Myc (Myc proto-oncogene, bHLH transcription factor): PMID 18356167
- Pola1 (polymerase (DNA directed), alpha 1): PMID 12665598
